Organism: Polynucleobacter necessarius subsp. necessarius (strain STIR1)

Sub-pathway: riboflavin from 2-hydroxy-3-oxobutyl phosphate and 5-amino-6-(D-ribitylamino)uracil
Step 1 of 2: 6,7-dimethyl-8-ribityllumazine synthase, gene ribH (Pnec_0291), UniProt B1XTA7, EC 2.5.1.78
  (2S)-2-hydroxy-3-oxobutyl phosphate + 5-amino-6-(D-ribitylamino)uracil = 6,7-dimethyl-8-(1-D-ribityl)lumazine + phosphate + 2 H2O + H(+) [RHEA:26152]
  Function: Catalyzes the formation of 6,7-dimethyl-8-ribityllumazine by condensation of 5-amino-6-(D-ribitylamino)uracil with 3,4-dihydroxy-2-butanone 4-phosphate. This is the penultimate step in the biosynthesis of riboflavin.
  Evidence for the pathway: by sequence model

Pathway: riboflavin biosynthesis (cofactor biosynthesis) in Polynucleobacter necessarius subsp. necessarius (strain STIR1).
